Category: Cytosol;Golgi apparatus;Plasma membrane
Organism: Homo sapiens
Source: HPA subcellular, main location

Members (3):
1. BICD2, NMT2, SLC36A4